Glycerolipid/phospholipid pathway (acyl chain 32:0) (GP_C32_0_mouse_v4_lipids_2)
============================================================

LIPID MAPS Pathway Editor map (mouse macrophage lipidomics).

Glycerol-3-P => 1-acyl-PA; enzyme: Gpam
Glycerol-3-P => 2-acyl-PA; enzyme: Pnpla3
1-acyl-PA => PA(32:0); enzyme: Agpat6
2-acyl-PA => PA(32:0)
PA(32:0) => CDP-DAG; enzyme: Cds1
CDP-DAG => 32:0PI; enzyme: Cdipt
CDP-DAG => PGP
PGP => PG(32:0)
PG(32:0) + CDP-DAG => Cardiolipin; enzyme: Cls
PA(32:0) => DG(16:0/16:0)_16:0; enzyme: Ppap2a
DG(16:0/16:0)_16:0 => PA(32:0); enzyme: Dgkz
DG(16:0/16:0)_16:0 + CDP-Choline => GPCho(32:0); enzyme: Chpt1
Choline-P => CDP-Choline; enzyme: Pcyt1a
Choline => Choline-P; enzyme: Chkb
GPCho(32:0) => Choline + PA(32:0); enzyme: Pld1
PE-(Me)2 => GPCho(32:0)
PE-Me => PE-(Me)2
PE(32:0) => PE-Me; enzyme: Pemt
CDP-Etn => PE(32:0)
Etn-P => CDP-Etn; enzyme: Pcyt2
PE(32:0) => 1-acyl-PE; enzyme: Pla2g1b
GPCho(32:0) => 1-acyl-PC; enzyme: Pla2g1b
GPCho(32:0) => PS(32:0); enzyme: Ptdss1
PE(32:0) => PS(32:0); enzyme: Ptdss2
PS(32:0) => PE(32:0); enzyme: Pisd
Etn => Etn-P; enzyme: Etnk1
PE(32:0) => PA(32:0); enzyme: Pld1